Organism: Methanobrevibacter smithii (strain ATCC 35061 / DSM 861 / OCM 144 / PS)

Member: 2-amino-5-formylamino-6-ribosylaminopyrimidin-4(3H)-one 5'-monophosphate deformylase, gene arfB (Msm_0184), UniProt A5UJL1, EC 3.5.1.102
  2-amino-5-formylamino-6-(5-phospho-D-ribosylamino)pyrimidin-4(3H)-one + H2O = 2,5-diamino-6-(1-D-ribosylamino)pyrimidin-4(3H)-one 5'-phosphate + formate + H(+) [RHEA:27282]
  Cofactors: Fe(2+), Zn(2+)
  Function: Catalyzes the hydrolysis of the formamide of 2-amino-5-formylamino-6-ribosylamino-4(3H)-pyrimidinone 5'-monophosphate (FAPy) to form 2,5-diamino-6-ribosylamino-4(3H)-pyrimidinone 5'-phosphate (APy).
  Evidence for the pathway: by sequence model
Member: 2-phospho-L-lactate guanylyltransferase, gene cofC (Msm_0288), UniProt A5UJW5, EC 2.7.7.68
  (2S)-2-phospholactate + GTP + H(+) = (2S)-lactyl-2-diphospho-5'-guanosine + diphosphate [RHEA:63424]
  Evidence for the pathway: by sequence model

Pathway: coenzyme F420 biosynthesis (cofactor biosynthesis) in Methanobrevibacter smithii (strain ATCC 35061 / DSM 861 / OCM 144 / PS).
